Regulon: Csal_1739 regulon
Organism: Chromohalobacter salexigens DSM 3043
Source: RegPrecise 3
Regulator type: Transcription factor
Size: 9 genes in 3 operons
Method: comparative genomics reconstruction; positions are relative to the first gene's start codon
Regulator family: GntR/Others
Regulator locus tag: Csal_1739
Regulog: Csal_1739 - Oceanospirillales/Alteromonadales

Regulated operons:
- Csal_1739. Sites: AGAGGCCTGACCAAT at -103 (score 4.4); AATGGTCGAGCCATC at -91 (score 4.4). Genes: Csal_1739: Transcriptional regulator, GntR family.
- CJA_1138-mhpD. Sites: GATGGCTCGACCATT at -85 (score 4.4); ATTGGTCAGGCCTCT at -73 (score 4.4). Genes: CJA_1138 (Csal_1738): 2-keto-3-deoxy-L-fuconate dehydrogenase; mhpD (Csal_1737): 2,4-diketo-3-deoxy-L-fuconate hydrolase.
- tdh-uxaA-mtlD-Csal_1733-Csal_1732-Csal_1731. Site: ATTGGCCTGACCTCT at -79 (score 4.4). Genes: tdh (Csal_1736): Alcohol dehydrogenase GroES-like protein; uxaA (Csal_1735): Altronate hydrolase (EC 4.2.1.7); mtlD (Csal_1734): D-mannonate oxidoreductase (EC 1.1.1.57); Csal_1733: TRAP transporter solute receptor, unknown substrate 8; Csal_1732: TRAP dicarboxylate transporter, DctQ subunit, unknown substrate 8; Csal_1731: TRAP dicarboxylate transporter, DctM subunit, unknown substrate 8.
